Comparative physiological and metabolomic analyses reveal that Fe3O4 and ZnO nanoparticles alleviate Cd toxicity in tobacco
Comparative physiological and metabolomic analyses reveal that Fe3O4 and ZnO nanoparticles alleviate Cd toxicity in tobacco. Congming Zou, et al. J Nanobiotechnology. 2022;20:302. PMC9235244, F8

Amino acid-related metabolic pathway response to Cd stress. The amino acid metabolism pathway and related metabolites accumulation levels in the roots (a) and leaves (b) compared with the untreated control. Red and blue boxes present metabolites that showed higher or lower abundance than the untreated control, and gray boxes indicate that metabolites are unchanged
